Pathway figure: Comparative Physiological and Transcriptomic Analyses of Two Contrasting Pepper Genotypes under Salt Stress Reveal Complex Salt Tolerance Mechanisms in Seedlings
Paper: Comparative Physiological and Transcriptomic Analyses of Two Contrasting Pepper Genotypes under Salt Stress Reveal Complex Salt Tolerance Mechanisms in Seedlings. Tao Zhang, et al. Int J Mol Sci. 2022 Sep;23(17):9701. PMC9455954, F9
Automatic matches of the figure's words to Homo sapiens gene names (unchecked): PSC, AN, ERF, PROC, COPE

Caption: DEGs in the 323F3C vs. 323F3S and P300C vs. P300S comparisons annotated in the hormone synthesis and signaling transduction pathways by KEGG analysis. The main synthesis and signal transduction pathway of Auxin/IAA, JA, ABA, and ETH are shown in (A–D), respectively. Log2 (read counts + 1) of each gene in different samples are shown in the appropriate grid. Heat-maps were drawn using Tbtools software [].
